(E)-5,6-dihydro-4-hydroxy-6-(styryl)pyran-2-one (cpd47592) in ModelSEED biochemistry

formula C13H12O3, charge 0, mass 216.236; SMILES O=C1CC(=O)O[C@@H](/C=C/c2ccccc2)C1; InChIKey GSNLNBGUOLUCGD-SYTKJHMZSA-N

Synonyms: (6R)-4-hydroxy-6-[(E)-2-phenylethenyl]-5,6-dihydropyran-2-one; 5,6-dihydro-4-hydroxy-6-stryl-2-pyrone

MetaCyc CPD-22602

Formed in:
- NADPH + H+ + (E)-4-hydroxy-6-(styryl)pyran-2-one => NADP + (E)-5,6-dihydro-4-hydroxy-6-(styryl)pyran-2-one (rxn58918)
Consumed in:
- S-Adenosyl-L-methionine + (E)-5,6-dihydro-4-hydroxy-6-(styryl)pyran-2-one <=> S-Adenosyl-homocysteine + H+ + Kawain (rxn60028)